# F2-SERPIND1 complex

Organism: Homo sapiens
Source: CORUM
Cell line: in vitro
Purification: comigration in non denaturing gel electrophoresis
Reference: PMID 8136018

Heparin, a widely used anticoagulant drug, accelerates the rate of thrombin inhibition by SERPIND1 (heparin cofactor II).

Subunits (2):
- F2 (coagulation factor II, thrombin): Prothrombin
- SERPIND1 (serpin family D member 1): Heparin cofactor 2

Synonyms: F2-HCF2 complex
Functions: peptidase activity
Disease: Alpha-Thrombin is a trypsin-like serine proteinase involved in blood coagulation and wound repair processes.
